Regulon: HisR regulon
Species: Bacteroides pectinophilus ATCC 43243
Database: RegPrecise 3
Biological process: Histidine biosynthesis
Effector: Histidine
Regulator family: TrpR
Regulator locus tag: BACPEC_00270
Regulog: HisR - Clostridia-3
Regulator type: Transcription factor
Regulation mode: repressor
Size: 1 genes in 1 operons
Method: comparative genomics reconstruction; positions are relative to the first gene's start codon

Regulated operons:
- hisZ. Site: CACGTTACCACGCTAAAGTG at -41 (score 5.5). Genes: hisZ (BACPEC_00055): ATP phosphoribosyltransferase regulatory subunit (EC 2.4.2.17).
